Relations of Homo sapiens ZNF222 in Comparative Toxicogenomics Database, through Pathway Commons

ZNF222 is affected by Copper [PMID 20971185]; N(alpha)-methyl-L-tryptophan [PMID 31054353]; Silver [PMID 26014281]; acrylamide [PMID 32763439]; aflatoxin M1 [PMID 30928695]; benzo[a]pyrene [PMID 27901495]; bisphenol A [PMID 22574217]; copper(II) oxide [PMID 22077320]; copper(II) sulfate [PMID 19549813]; cyclosporin A [PMID 20106945, 25562108, 27989131]; ethyl methanesulfonate [PMID 23649840]; formaldehyde [PMID 23649840]; iron dichloride [PMID 35984750]; methyl methanesulfonate [PMID 23649840]; naphthoquinone [PMID 23811387]; paracetamol [PMID 29067470]; raloxifene hydrochloride [PMID 16497877]; sodium arsenite [PMID 34032870]; urethane [PMID 28818685]; valproic acid [PMID 29154799].